References for The Destruxin E Cyclic Peptide Inhibitor (Destruxin) Family (TC 8.C.12)

Amifuji, M., M. Inagaki, M. Yoshida, T. Doi, and M. Tachikawa. (2024). Characteristics of membrane transport, metabolism, and target protein binding of cyclic depsipeptide destruxin E in HeLa cells. Drug Metab Pharmacokinet 58: 101028. [Epub: Ahead of Print]